CCNB3: innate immunity interactions
Curated in InnateDB. Organism: Homo sapiens.

APP interacts with CCNB3 (physical association). protein array, PMID 21832049